# Probable transaldolase (gene TAL, UniProt Q6FYL8, HMDBP12837)

Organism: Bartonella quintana str. Toulouse
EC: 2.2.1.2
Specific function: Transaldolase is important for the balance of metabolites in the pentose-phosphate pathway.
Domains: Transaldolase (PF00923)

## Associated metabolites
D-Erythrose

## Pathways
Biosynthesis of amino acids (map01230); Biosynthesis of secondary metabolites (map01110); Carbon metabolism (map01200); Microbial metabolism in diverse environments (map01120); Pentose phosphate pathway (map00030)

## Gene Ontology
Biological process: pentose-phosphate shunt; carbohydrate metabolic process
Cellular component: cytoplasm
Molecular function: sedoheptulose-7-phosphate:D-glyceraldehyde-3-phosphate glyceronetransferase activity; aldehyde-lyase activity

## References
PMID 15210978